RHEA:86955: leukotriene E4(in) + ATP + H2O = leukotriene E4(out) + ADP + phosphate + H(+)

Left side:
- leukotriene E4 [leukotriene E4(1−)] (inside): CHEBI:57462; formula C23H36NO5S, charge -1; SMILES CCCCC/C=C\C/C=C\C=C\C=C\[C@@H](SC[C@H]([NH3+])C(=O)[O-])[C@@H](O)CCCC(=O)[O-]
- ATP [ATP(4−)]: CHEBI:30616; formula C10H12N5O13P3, charge -4; SMILES Nc1ncnc2c1ncn2[C@@H]1O[C@H](COP(=O)([O-])OP(=O)([O-])OP(=O)([O-])[O-])[C@@H](O)[C@H]1O
- H2O [water]: CHEBI:15377; formula H2O, charge 0; SMILES O
Right side:
- leukotriene E4 [leukotriene E4(1−)] (outside): CHEBI:57462; formula C23H36NO5S, charge -1; SMILES CCCCC/C=C\C/C=C\C=C\C=C\[C@@H](SC[C@H]([NH3+])C(=O)[O-])[C@@H](O)CCCC(=O)[O-]
- ADP [ADP(3−)]: CHEBI:456216; formula C10H12N5O10P2, charge -3; SMILES Nc1ncnc2c1ncn2[C@@H]1O[C@H](COP(=O)([O-])OP(=O)([O-])[O-])[C@@H](O)[C@H]1O
- phosphate [hydrogenphosphate]: CHEBI:43474; formula HO4P, charge -2; SMILES O=P([O-])([O-])O
- H(+) [hydron]: CHEBI:15378; formula H, charge 1; SMILES [H+]
Reaction SMILES (left to right): CCCCC/C=C\C/C=C\C=C\C=C\[C@@H](SC[C@H]([NH3+])C(=O)[O-])[C@@H](O)CCCC(=O)[O-].NC1=NC=NC2=C1N=CN2[C@@H]1O[C@H](COP(=O)([O-])OP(=O)([O-])OP(=O)([O-])[O-])[C@@H](O)[C@H]1O.[H]O[H]>>CCCCC/C=C\C/C=C\C=C\C=C\[C@@H](SC[C@H]([NH3+])C(=O)[O-])[C@@H](O)CCCC(=O)[O-].NC1=NC=NC2=C1N=CN2[C@@H]1O[C@H](COP(=O)([O-])OP(=O)([O-])[O-])[C@@H](O)[C@H]1O.O=P([O-])([O-])O.[H+]
Status: approved, transport across a membrane, chemically balanced.

Enzymes curated in Swiss-Prot (10 proteins, 7 organisms):
- Homo sapiens (Human): ABCC1, ATP-binding cassette sub-family C member 1 (P33527; physiological direction left-to-right; experimental; PMID:8640791); ABCC2, ATP-binding cassette sub-family C member 2 (Q92887; physiological direction left-to-right; by similarity)
- Rattus norvegicus (Rat): Abcc2, ATP-binding cassette sub-family C member 2 (Q63120; physiological direction left-to-right; experimental; PMID:11306690); Abcc1, ATP-binding cassette sub-family C member 1 (Q8CG09; physiological direction left-to-right; by similarity)
- Bos taurus (Bovine): ABCC1, ATP-binding cassette sub-family C member 1 (Q8HXQ5; physiological direction left-to-right; by similarity)
- Canis lupus familiaris (Dog) (Canis familiaris): ABCC1, ATP-binding cassette sub-family C member 1 (Q6UR05; physiological direction left-to-right; by similarity)
- Macaca fascicularis (Crab-eating macaque) (Cynomolgus monkey): ABCC1, ATP-binding cassette sub-family C member 1 (Q864R9; physiological direction left-to-right; by similarity)
- Mus musculus (Mouse): Abcc1, ATP-binding cassette sub-family C member 1 (O35379; physiological direction left-to-right; by similarity); Abcc2, ATP-binding cassette sub-family C member 2 (Q8VI47; physiological direction left-to-right; by similarity)
- Oryctolagus cuniculus (Rabbit): ABCC2, ATP-binding cassette sub-family C member 2 (Q28689; physiological direction left-to-right; by similarity)

Literature: PMID:8640791, PMID:11306690, PMID:2172249
